Phosphatidylethanolamine:ceramide ethanolaminephosphotransferase (gene SLS2, UniProt Q38E54, HMDBP12112); also called Ethanolamine-phosphorylceramide synthase, Sphingolipid synthase, EPC synthase

Organism: Trypanosoma brucei brucei TREU927
EC: 2.7.8.-
Specific function: Bidirectional lipid ethanolaminephosphotransferase capable of converting phosphatidylethanolamine (PE) and ceramide to ethanolamine-phosphorylceramide (EPC) and diacylglycerol (DAG) and vice versa. Direction is dependent on the relative concentrations of DAG and ceramide as phosphoethanolamine acceptors. Does not function strictly as a SM synthase. Essential for viability of the pathogenic bloodstream stage of this human protozoan parasite and, consequently, can be considered as potential drug target (By similarity).
Domains: PAP2_C (PF14360)

Associated metabolites:
Diacylglycerol

Gene Ontology:
Biological process: ethanolamine biosynthetic process; ceramide biosynthetic process
Cellular component: integral to Golgi membrane; membrane; integral to plasma membrane; integral to endoplasmic reticulum membrane
Molecular function: kinase activity; ceramide cholinephosphotransferase activity; sphingomyelin synthase activity

References:
PMID 16020726